MNXR201789: reaction in the MetaNetX namespace

Reaction: CO2 (MNXM13) + NH4(+) (MNXM729302) + L-methionine (MNXM738804) = 2 H(+) (MNXM1) + N-carbamoyl-L-methionine (MNXM745166) + H2O (WATER)
Mass and charge balanced.
Compounds:
- CO2 (MNXM13; chebi:16526), CO2, charge 0, SMILES O=C=O
- NH4(+) (MNXM729302; chebi:28938), H4N, charge 1, SMILES [H][N+]([H])([H])[H]
- L-methionine (MNXM738804; chebi:57844), C5H11NO2S, charge 0, SMILES CSCC[C@H]([NH3+])C(=O)[O-]
- H(+) (MNXM1; mnx:PROTON), H, charge 1, SMILES [H+]
- N-carbamoyl-L-methionine (MNXM745166; chebi:137116), C6H11N2O3S, charge -1, SMILES CSCC[C@H](NC(N)=O)C(=O)[O-]
- H2O (WATER; mnx:WATER), H2O, charge 0, SMILES [H]O[H]

The same reaction in each source database:
- Rhea 72783: N-carbamoyl-L-methionine + H2O + 2 H(+) = L-methionine + NH4(+) + CO2
